Organism: Mus musculus

Receptors in cell-cell communication lists:
- Axl (Tyrosine-protein kinase receptor UFO): listed by Baccin 2020, Cain 2020, CellChatDB v2, CellTalkDB, ConnectomeDB2025, Ding 2016, LIANA mouse consensus, NicheNet v1, OmniPath ligrecextra, Skelly 2018, Yuzwa 2016; GAS signalling; secreted signaling; inferred from the human pair; stimulation; secreted ligand; curators' verdict: correct; PMID 27801848, 7867073, 8939948, 29514053, 16362042, 25074926, 7854420, 8621659, 27893463, 12218057, 25242553, 32707033, 27829217, 35022267, 28049763, 18988627, 23331499
- Mertk (Tyrosine-protein kinase Mer): listed by Baccin 2020, Cain 2020, CellChatDB v2, CellTalkDB, ConnectomeDB2025, Ding 2016, LIANA mouse consensus, NicheNet v1, OmniPath ligrecextra, Skelly 2018; GAS signalling; secreted signaling; inferred from the human pair; stimulation; secreted ligand; curators' verdict: not expressed; PMID 27801848, 24810144, 27049947, 29721990, 31614787, 25074926, 8939948, 9160883, 23331499
- Tyro3 (Tyrosine-protein kinase receptor TYRO3): listed by Baccin 2020, Cain 2020, CellChatDB v2, CellTalkDB, ConnectomeDB2025, Ding 2016, LIANA mouse consensus, NicheNet v1, OmniPath ligrecextra, Skelly 2018; GAS signalling; secreted signaling; inferred from the human pair; stimulation; secreted ligand; curators' verdict: correct; PMID 27801848, 7867073, 25074926, 8621659, 8939948, 25568918

Ligand: Gas6
Protein name: Growth arrest-specific protein 6